Organism: Homo sapiens
Cofactors: NADP
EC: 1.1.1.-

Reactions catalysed
11-cis-Retinaldehyde => Retinal

Function
Exhibits an oxidoreductive catalytic activity towards retinoids. Most efficient as an NADPH-dependent retinal reductase. Displays high activity toward 9-cis and all-trans-retinol. Also involved in the metabolism of short-chain aldehydes. No steroid dehydrogenase activity detected. Might be the key enzyme in the formation of 11-cis-retinal from 11-cis-retinol during regeneration of the cone visual pigments

Enzyme or complex: Retinol dehydrogenase 12 (RDH12, UniProt Q96NR8)